Category: Nucleotide biosynthesis
Organism: Homo sapiens
Source: UniProt keyword, keyword

Members (8):
DCTD, DTYMK, PRPS1, PRPS1L1, PRPS2, PRPSAP1, PRPSAP2, TYMS